lafutidine
Rattus norvegicus, Comparative Toxicogenomics Database, MeSH C076948

Lafutidine affects the activity of protein:
- Trpv1 (PMID 18344609)

Interactions in context:
- CALCA protein modified form affects the susceptibility to [lafutidine co-treated with L-pyroglutamyl-L-histidyl-3,3-dimethylprolinamide] (PMID 12542603)
- lafutidine inhibits the reaction [Dextran Sulfate results in increased activity of MPO protein] (PMID 15573930)
- lafutidine inhibits the reaction [Indomethacin results in increased activity of MPO protein] (PMID 10671773)
- lafutidine inhibits the reaction [loxoprofen results in decreased expression of MUC2] (PMID 20586851)
- lafutidine inhibits the reaction [Indomethacin results in increased activity of NOS2 protein] (PMID 10671773)
- lafutidine inhibits the reaction [loxoprofen results in increased expression of NOS2] (PMID 20586851)

Effects on cell and tissue processes:
- [lafutidine binds to and results in decreased activity of HRH2 protein] inhibits the reaction [Histamine results in increased vasodilation], in Mesenteric Arteries (PMID 16337938)
